Text mining of the figure suggests these Homo sapiens genes: VCAM1, ICAM1, TNF, CCL2, CXCL1

Caption: Mechanisms for the anti-inflammatory effects of HDL in endothelial cells. Left panel: HDL increase formation of bioactive nitric oxide (NO) through interaction with the S1P3 receptor, which activates PI3K/Akt, leading to inhibition in action of NF-κB. This prevents the translocation of the NF-κB subunits p65/p50 to the nucleus, where it binds to the NF-κB response elements (RE) in the promoter region of inflammatory genes, including vascular cell adhesion molecule (VCAM)-1 and intercellular cell adhesion molecule (ICAM)-1. Right panel: in an alternative pathway, HDL reduce the production of inflammatory cytokines CCL2, CCL5, and CX3CL1 through interaction with scavenger receptor (SR)-B1 that leads to suppression of downstream kinase signaling (PI3K/Akt) and inhibition in the activation of NF-κB pathway. NF-κB, nuclear factor kappa B; S1P3, sphingosine-1-phosphate 3. Color images are available online.
Paper: The Anti-inflammatory and Proangiogenic Properties of High-Density Lipoproteins: An Emerging Role in Diabetic Wound Healing. Zahra Lotfollahi, et al. Adv Wound Care (New Rochelle).  July 2021;10(7):370-380. PMC8165473, F2
Pathway figure: Anti-inflammatory and Proangiogenic Properties of High-Density Lipoproteins: An Emerging Role in Diabetic Wound Healing
